An enzyme

Reaction:
* S-adenosyl-L-methionine + phosphatidylethanolamine = S-adenosyl-L-homocysteine + phosphatidyl-N-methylethanolamine

Reactions in KEGG:
* S-Adenosyl-L-methionine + Phosphatidylethanolamine <=> S-Adenosyl-L-homocysteine + Phosphatidyl-N-methylethanolamine (R02056)

Substrates:
* S-adenosyl-L-methionine; phosphatidylethanolamine

Products:
* S-adenosyl-L-homocysteine; phosphatidyl-N-methylethanolamine

Pathways:
* Glycerophospholipid metabolism (map00564)
* Metabolic pathways (map01100)
* Biosynthesis of secondary metabolites (map01110)

The enzyme described above: phosphatidylethanolamine N-methyltransferase
EC 2.1.1.17
Class: Transferases > Transferring one-carbon groups > Methyltransferases
Systematic name: S-adenosyl-L-methionine:phosphatidylethanolamine N-methyltransferase
Also called: PEMT; LMTase; lipid methyl transferase; phosphatidylethanolamine methyltransferase; phosphatidylethanolamine-N-methylase; phosphatidylethanolamine-S-adenosylmethionine methyltransferase

Orthologs:
* phosphatidylethanolamine/phosphatidyl-N-methylethanolamine N-methyltransferase (PEMT, K00551): human PEMT; budding yeast OPI3
* phosphatidylethanolamine N-methyltransferase (CHO2, K16369): budding yeast CHO2
* phosphatidylethanolamine/phosphatidyl-N-methylethanolamine N-methyltransferase (pmtA, K00570)

History:
* EC 2.1.1.17 created 1972

References:
* Hirata F et al. Identification and properties of two methyltransferases in conversion of phosphatidylethanolamine to phosphatidylcholine. Proc Natl Acad Sci U S A 75:1718-21 (1978) PMID:25437
* Morgan TE. Isolation and characterization of lipid N-methylrtansferase from dog lung. Biochim Biophys Acta 178:21-34 (1969) PMID:5773456
* Schneider WJ and Vance DE. Conversion of phosphatidylethanolamine to phosphatidylcholine in rat liver. Partial purification and characterization of the enzymatic activities. J Biol Chem 254:3886-91 (1979) PMID:438165
